Fatty acid biosynthesis in Casuarina glauca (Swamp oak)

Class: Lipid metabolism

Member: Acyl carrier protein 1, chloroplastic, gene ACP1, UniProt P93092
  Location: Plastid, chloroplast
  Function: Carrier of the growing fatty acid chain in fatty acid biosynthesis.
